Relations of Homo sapiens GRIN2D in Comparative Toxicogenomics Database, through Pathway Commons
Pathway Commons computed the links between genes from records about chemicals. Many just mean that two genes share a chemical or a treatment in the cited papers.

GRIN2D has its expression controlled by TGFB1 [PMID 30165855].
GRIN2D is affected by 17beta-estradiol [PMID 30165855]; 2,3,7,8-tetrachlorodibenzodioxine [PMID 27913140, 33387578]; Arsenic [PMID 25304211]; BKM120 [PMID 36139627]; N-methyl-4-phenylpyridinium [PMID 24810058]; Resveratrol [PMID 23557933]; aflatoxin B1 [PMID 27153756, 30157460]; all-trans-retinoic acid [PMID 33167477]; benzo[a]pyrene [PMID 27901495]; deguelin [PMID 33512557]; dicrotophos [PMID 28302478]; excitatory amino acid agonist [PMID 28987794]; leflunomide [PMID 28988120]; niclosamide [PMID 36318118]; sodium arsenite [PMID 29301061, 37682722]; sotorasib [PMID 36139627]; tebufenpyrad [PMID 33512557]; thifluzamide [PMID 33512557]; trametinib [PMID 36139627]; valproic acid [PMID 29154799].